Organism: Mus musculus
Source: miRTarBase
Content: experimentally tested microRNA to target interactions; genes are those of the organism named

Repressed targets with strong evidence (1):
- Fbxo32 (F-box protein 32): Luciferase reporter assay; PMID 32495509

Weak evidence from HITS-CLIP, PMID 19536157 (1):
St8sia1

Weak evidence from HITS-CLIP, PMID 21258322 (25):
- Borcs7 (BLOC-1 related complex subunit 7)
- Dzank1 (double zinc ribbon and ankyrin repeat domains 1)
- Ifngr2 (interferon gamma receptor 2)
- Armc2 (armadillo repeat containing 2)
- Ube2n (ubiquitin-conjugating enzyme E2N)
- Sass6 (SAS-6 centriolar assembly protein)
- Rragd (Ras-related GTP binding D)
- Iars1 (isoleucyl-tRNA synthetase 1)
- Ctps2 (cytidine 5'-triphosphate synthase 2)
- Rs1 (retinoschisis (X-linked, juvenile) 1 (human))
- Epb42 (erythrocyte membrane protein band 4.2)
- Kcnj10 (potassium inwardly-rectifying channel, subfamily J, member 10)
- Rdh13 (retinol dehydrogenase 13 (all-trans and 9-cis))
- Ccdc157 (coiled-coil domain containing 157)
- Kcnk6 (potassium inwardly-rectifying channel, subfamily K, member 6)
- Gata5 (GATA binding protein 5)
- Xpo1 (exportin 1)
- Tox4 (TOX high mobility group box family member 4)
- Pnpla3 (patatin-like phospholipase domain containing 3)
- Angptl7 (angiopoietin-like 7)
- Paqr5 (progestin and adipoQ receptor family member V)
- Arvcf (armadillo repeat gene deleted in velocardiofacial syndrome)
- Pik3c2b (phosphatidylinositol-4-phosphate 3-kinase catalytic subunit type 2 beta)
- Csrnp2 (cysteine-serine-rich nuclear protein 2)
- Prr23a3 (proline rich 23A, member 3)

Weak evidence from HITS-CLIP, PMID 23142080 (3):
- Map3k1 (mitogen-activated protein kinase kinase kinase 1)
- Prok2 (prokineticin 2)
- Zfp663 (zinc finger protein 663)

Weak evidence from HITS-CLIP, PMID 23597149 (1):
Zdhhc3

Weak evidence from HITS-CLIP, PMID 25083871 (13):
- Glra2 (glycine receptor, alpha 2 subunit)
- Ehhadh (enoyl-Coenzyme A, hydratase/3-hydroxyacyl Coenzyme A dehydrogenase)
- Fzd3 (frizzled class receptor 3)
- Casz1 (castor zinc finger 1)
- Neu4 (sialidase 4)
- Prkci (protein kinase C, iota)
- Ptpro (protein tyrosine phosphatase receptor type O)
- Zfp760 (zinc finger protein 760)
- Fbxl17 (F-box and leucine-rich repeat protein 17)
- Nln (neurolysin (metallopeptidase M3 family))
- Gabra2 (gamma-aminobutyric acid type A receptor subunit alpha 2)
- Zfp955b (zinc finger protein 955B)
- Plekhh1 (pleckstrin homology, MyTH4 and FERM domain containing H1)

microRNA: mmu-miR-376c-3p
